N-acetylmuramic acid-1-phosphate (cpd26263) in ModelSEED biochemistry

formula C11H17NO11P, charge -3, mass 373.0; SMILES CC(=O)N[C@H]1[C@@H](OP(=O)([O-])[O-])O[C@H](CO)[C@@H](O)[C@@H]1O[C@H](C)C(=O)[O-]; InChIKey DTSXRQWOCZUNPL-YVNCZSHWSA-K

Synonyms: 2-acetamido-3-O-[(1R)-1-carboxylatoethyl]-2-deoxy-1-O-phosphonato-alpha-D-glucopyranose; N-acetylmuramic acid 1-phosphate; N-acetylmuraminate 1-phosphate; N-acetyl-alpha-D-muramate 1-phosphate

MetaCyc CPD0-1643; ChEBI 137594

Formed in:
- ATP + N-Acetylmuramate <=> ADP + H+ + N-acetylmuramic acid-1-phosphate (rxn44831, EC 2.7.1.221)
Consumed in:
- UDP + H+ + N-acetylmuramic acid-1-phosphate <=> Phosphate + UDP-MurNAc (rxn45052, EC 2.7.7.99)